L-fucose degradation in Escherichia coli O157:H7

Class: Carbohydrate degradation

Member: Lactaldehyde reductase, gene fucO (Z4116), UniProt P0A9S2, EC 1.1.1.77
  (R)-propane-1,2-diol + NAD(+) = (R)-lactaldehyde + NADH + H(+) [RHEA:23872]
  (S)-propane-1,2-diol + NAD(+) = (S)-lactaldehyde + NADH + H(+) [RHEA:15933]
  Cofactors: Fe cation

Sub-pathway: L-lactaldehyde and glycerone phosphate from L-fucose
Step 1 of 3: L-fucose isomerase, gene fucI (Z4119), UniProt Q8X6R5, EC 5.3.1.25
  L-fucose = L-fuculose [RHEA:17233]
  Cofactors: Mn(2+)
  Location: Cytoplasm
  Evidence for the pathway: by sequence model
Step 2 of 3: L-fuculokinase, gene fucK (Z4120), UniProt Q8X6R3, EC 2.7.1.51
  L-fuculose + ATP = L-fuculose 1-phosphate + ADP + H(+) [RHEA:12376]
  Cofactors: Mg(2+)
  Function: Catalyzes the phosphorylation of L-fuculose into L-fuculose 1-phosphate, a step in the L-fucose degradation pathway.
  Evidence for the pathway: by sequence model
Step 3 of 3: L-fuculose phosphate aldolase, gene fucA (Z4117), UniProt Q8X6R8, EC 4.1.2.17
  L-fuculose 1-phosphate = (S)-lactaldehyde + dihydroxyacetone phosphate [RHEA:12933]
  Cofactors: Zn(2+)
  Evidence for the pathway: by sequence model
